Glycan: (Gal)7
KEGG glycan G04861

Properties
* Mass: 1153
* Composition: (Gal)7

Cross-references
* CCSD
* GlyTouCan: G47730AY
* JCGGDB: JCGG-STR011259
